# Insulin icodec (USAN/INN)
KEGG drug D12358
Also called: Insulin icodec (genetical recombination) (JAN); Awiqli (TN)

[Properties]
* Formula: C280H435N71O87S6
* Exact mass: 6376.0121
* Mol weight: 6380.28
* Type: Peptide
* Sequence: (A chain) GIVEQCCTSI CSLEQLENYC N (B chain) FVNQHLCGSH LVEALHLVCG ERGFHYTPK (Disulfide bridge: A6-A11, A7-B7, A20-B19)

[Efficacy]
* Antidiabetic, Insulin receptor agonist

[Targets]
* INSR (CD220)

[Pathways of the targets]
* Insulin signaling pathway (hsa04910)

[Class]
* Antidiabetic agent
* DG01636  Insulin preparation
* DG01797  Insulin analog, long-acting

[Classification]
* Anatomical Therapeutic Chemical (ATC) classification > A ALIMENTARY TRACT AND METABOLISM > A10 DRUGS USED IN DIABETES > A10A INSULINS AND ANALOGUES > A10AE Insulins and analogues for injection, long-acting > A10AE07 Insulin icodec
* Therapeutic category of drugs in Japan > 2  Agents affecting individual organs > 24  Hormones > 249  Miscellaneous > 2492  Pancreatic hormones
* Drug groups > Antidiabetic agent > DG01636  Insulin preparation > DG01797  Insulin analog, long-acting
* Drug classes > Antidiabetic agent > DG01636  Insulin preparation
* Target-based classification of drugs > Protein kinases > Receptor tyrosine kinases (RTK) > INSR family > INSR (CD220)
* New drug approvals in Europe [br08329.html] > European public assessment reports (EPAR) authorised medicine
* New drug approvals in Japan [br08318.html] > Drugs with new active ingredients
* New drug approvals in the USA, Europe and Japan [br08328.html] > Approval dates by FDA, EMA and PMDA

[Comment]
* Insulin analog
* Therapeutic category: 2492
* ATC code: A10AE07
* Product: D12358<JP>

[Cross-references]
* CAS: 1188379-43-2
* PubChem: 497620771
